Regulon: PcaR regulon
Species: Corynebacterium efficiens YS-314
Database: RegPrecise 3
Biological process: Protocatechuate degradation
Regulator family: IclR
Regulator locus tag: CE2294
Regulog: PcaR - Corynebacteriaceae
Regulator type: Transcription factor
Regulation mode: repressor
Size: 7 genes in 4 operons
Method: comparative genomics reconstruction; positions are relative to the first gene's start codon

Regulated operons:
- pcaH-pcaG-pcaB-pcaC. Site: GTCCGCTCTGCGAAC at -82 (score 5.9). Genes: pcaH (CE2301): Protocatechuate 3,4-dioxygenase beta chain (EC 1.13.11.3); pcaG (CE2300): Protocatechuate 3,4-dioxygenase alpha chain (EC 1.13.11.3); pcaB (CE2299): 3-carboxy-cis,cis-muconate cycloisomerase (EC 5.5.1.2); pcaC (CE2298): 4-carboxymuconolactone decarboxylase (EC 4.1.1.44).
- pcaR. Site: GTTCGCTGAGCGAAC at 10 (score 5.9). Genes: pcaR (CE2294): Protocoatechuate utilization transription regulator PcaR, IclR family.
- pcaI. Site: GTTCGCTCAGCGAAC at 51 (score 6.1). Genes: pcaI (CE2293): 3-oxoadipate CoA-transferase subunit A (EC 2.8.3.6).
- pobA. Site: GTTCACTCTGCGAAC at -186 (score 5.9). Genes: pobA (CE1133): Hydroxybenzoate hydroxylase (EC 1.14.13.2).
